Enzyme: difructose-anhydride-I synthase
EC 4.2.1.179
Class: Lyases > Carbon-oxygen lyases > Hydro-lyases
Systematic name: inulobiose hydro-lyase (alpha-D-fructofuranose-beta-D-fructofuranose 2',1:2,1'-dianhydride-forming)
Also called: DFAIase; inulobiose hydrolase; bis-D-fructose 2',1:2,1'-dianhydride fructohydrolase

Reaction:
inulobiose = bis-D-fructose 2',1:2,1'-dianhydride + H2O

Reactions in KEGG:
Bis-D-fructose 2',1:2,1'-dianhydride + H2O <=> Inulobiose (R06161)
Bis-D-fructose 2',1:2,1'-dianhydride + H2O <=> Inulobiose (R03685)

Substrates:
inulobiose

Products:
bis-D-fructose 2',1:2,1'-dianhydride; H2O

Comment:
The enzyme, studied in the fungus Aspergillus fumigatus, may participate in an inulin degradation pathway in which it converts the product of EC 4.2.2.17, inulin fructotransferase (DFA-I-forming), to inulobiose, though in vitro activity was higher in the direction of DFA-I formation.

History:
EC 4.2.1.179 created 1992 as EC 3.2.1.134, transferred to EC 4.2.1.179 2021

References:
Matsuyama et al. On the enzyme of Aspergillus fumigatus producing difructose anhydride I from inulobiose. Agric Biol Chem 53:831-832 (1989)
Matsuyama T et al. Enzymic formation of di-D-fructose 1,2'; 2,1' dianhydride from inulobiose by Aspergillus fumigatus. J Biochem (Tokyo) 92:1325-8 (1982) PMID:6757245
